EC 1.7.5.1: nitrate reductase (quinone) (BRENDA) (part 1 of 3)
Synonyms: membrane-bound nitrate reductase, NaR, NarG, NarGHI, NarZ, nitrate reductase A, nitrate reductase Z, NRA nitrate reductase A, NRZ, NRZ nitrate reductase, quinol-nitrate oxidoreductase, quinol/nitrate oxidoreductase, quinol:nitrate oxidoreductase
MetaCyc pathways: nitrate reduction I (denitrification); nitrate reduction III (dissimilatory); nitrate reduction IX (dissimilatory); nitrate reduction VII (denitrification); nitrate reduction VIII (dissimilatory); nitrate reduction VIIIb (dissimilatory)

Protein in Escherichia coli: studied in [Morpeth 1985, Rothery 2004, Bertero 2005, Vergnes 2006, Bonnefoy 1994, Enoch 1974, Rothery 1998, Zhao 2003a, Zhao 2003b, Lanciano 2007, Berks 1995, Vergnes 2004, Blasco 2001, Iobbi-Nivol 1990, Guigliarelli 1992, Giordani 2004, Chang 1999, Moebius 2010, Seif Eddine 2020]; narH (P11349), narG (P09152), narI (P11350) (narH: P11349, narG: P09152, narI: P11350) [Guigliarelli 1996]; narG (P09152), narH (P11349), narJ (P0AF26) (P09152: alpha-chain, P11349: beta-chain, P0AF26: delta-chain) [Blasco 1989]; narH (P11349), narG (P09152), narI (P11350) (narH (P11349), narG (P09152), narI (P11350): narH: P11349, narG: P09152, narI: P11350) [Bertero 2003]; narG (P09152) [Rothery 2010]; narG (P09152), narH (P11349), narI (P11350) (narG (P09152): NarG; narH (P11349): NarH; narI (P11350): NarI) [Fedor 2014]; narG (P09152), narH (P11349), narI (P11350) (narG (P09152): NarG; MG1655; narH (P11349): NarH; MG1655; narI (P11350): NarI; MG1655) [Rendon 2015]; narG (P09152) (nitrate reductase 1 alpha subunit) [Vazquez-Torres 2016]
Reaction and mechanism in Escherichia coli: nitrate + a quinol = nitrite + a quinone + H2O (electrons flow in the overall thermodynamically downhill direction from menaquinol (MQ) or ubiquinol (UQ) through the two hemes of NarI, the four [Fe-S] clusters of NarH, and then through the single [4Fe-4S] cluster of NarG to the Mo-bisPGD cofactor, where nitrate is reduced to nitrite) [Fedor 2014]
Natural substrates and products in Escherichia coli: Escherichia coli expresses two different membrane-bound respiratory nitrate reductases, nitrate reductase A (NRA) and nitrate reductase Z (NRZ). The two enzymes are encoded by distinct operons located within two different loci on the Escherichia coli chromosome. The narGHJI operon, encoding nitrate reductase A, is located in the chlC locus at 27 min, along with several functionally related genes: narK, encoding a nitrate/nitrite antiporter, and the narXL operon, encoding a nitrate-activated, two component regulatory system. The narZYWV operon, encoding nitrate reductase Z, is located in the chlZ locus located at 32.5 min, a region which includes a narK homologue, narU, but no apparent homologue to the narXL operon. The two membrane-bound enzymes have similar structures and biochemical properties and are capable of reducing nitrate using normal physiological substrates. The homology of the amino acid sequences of the peptides encoded by the two operons is extremely high but the intergenic regions share no related sequences. The expression of both the narGHJI operon and the narK gene are positively regulated by two transacting factors Fnr and NarL-phosphate, activated respectively by anaerobiosis and nitrate, while the narZYWV operon and the narU gene are constitutively expressed. Nitrate reductase A, which accounts for 98% of the nitrate reductase activity when fully induced, is clearly the major respiratory nitrate reductase in Escherichia coli [Bonnefoy 1994]; nitrate + quinol -> nitrite + quinone + H2O (first enzyme involved in respiratory denitrification in prokaryotes) [Lanciano 2007]; nitrate + quinol -> nitrite + quinone + H2O (in order to use nitrate as an electron acceptor, Escherichia coli synthesises three distinct enzymes: a membrane-bound enzyme (nitrate reductase A, NarGHI) encoded by the narGHJI operon and a soluble periplasmic nitrate reductase (NapAB, EC 1.9.6.1) encoded by the napFDAGHBC operon. A second membrane-bound nitrate reductase (nitrate reductase Z, NarZYV) encoded by the NarZYWV operon is biochemically similar to NarGHI. Whereas NarGHI synthesis is induced by nitrate under anaerobic conditions, NarZYV is expressed at a cryptic level and may assist Escherichia coli in transition from aerobic to anaerobic respiration (physiological role of this isoenzyme at the onset of the stationary growth phase in rich media). NapAB is mainly expressed in the presence of low concentrations of nitrate under both aerobic and anaerobic conditions, and its expression is suppressed at high nitrate concentrations. Conversely, NarGHI is maximally expressed when nitrate concentration is elevated, and under these conditions becomes the predominant enzyme in Escherichia coli. Thus, NapAB (Ec 1.9.6.1) and NarGHI seem to function in different ranges of nitrate concentration in a complementary way to support anaerobic respiration on nitrate under anaerobic conditions and in the presence of nitrate) [Blasco 2001]
Natural substrates and products in Escherichia coli: nitrate reductase Z expression is regulated in a manner opposite to that of nitrate reductase A. The narGHJZ operon is aerobically repressed, strongly induced by nitrate and positively regulated by the fnr gene product. The expression of narZ is anaerobically repressed, induced weakly, if at all, by nitrate and negatively regulated by the fnr gene product. The opposing regulation of these two enzymes suggests that a function of nitrate reductase Z may be to catalyse the immediate flow of electrons to nitrate during an aerobic/anaerobic transition when the bacterium is grown in the presence of nitrate [Iobbi-Nivol 1990]; nitrate + quinol -> nitrite + quinone + H2O (model of electron transfer in the nitrate reductase: electrons are provided by quinones to the NarI subunit and subsequently transferred to NarH, which eventually delivers them to the molybdenum cofactor where nitrate reduction takes place) [Blasco 1989]; NRZ is expressed at a low level that is not influenced by anaerobiosis or nitrate. The NRZ operon is controlled mainly at the level of transcription and is induced 10fold at the onset of stationary phase in rich media. Expression of NRZ nitrate reductase is highly growth phase dependent and is controlled by the alternative vegetative sigma factor RpoS. RpoS-mediated regulation of NRZ may be an important physiological adaptation that allows the cell to use nitrate under stress-associated conditions [Chang 1999]; nitrate + quinol -> nitrite + quinone + H2O (nitrate reductase A reduces nitrate to nitrite and forms part of a redox loop generating a proton-motive force) [Bertero 2003]; nitrate + quinol -> nitrite + quinone + H2O (under anaerobic conditions in the presence of nitrate, Escherichia coli synthesizes the cytoplasmic membrane-bound quinol-nitrate oxidoreductase (nitrate reductase A, NarGHI), which reduces nitrate to nitrite and forms part of a redox loop generating a proton-motive force. The arrangement, coordination scheme and unique environment of the redox-active prosthetic groups is revealed) [Bertero 2003]; nitrite + a quinone + H2O -> nitrate + a quinol [Fedor 2014]; nitrite + demethylmenaquinone + H2O -> nitrate + demethylmenaquinol [Rendon 2015]; nitrite + ubiquinone + H2O -> nitrate + ubiquinol [Vazquez-Torres 2016]
Substrates and products in Escherichia coli: the holoenzyme has two independent and spatially distinct active sites, one for quinol oxidation and the other for nitrate reduction [Morpeth 1985]; nitrate + duroquinol -> nitrite + duroquinone + H2O (if quinols are used as the electron donor the enzyme operates by a two-site, enzyme-substitution mechanism) [Morpeth 1985]; nitrate + reduced benzyl viologen -> nitrite + oxidized benzyl viologen + H2O (when reduced viologen dyes act as the electron donor, the enzyme follows a compulsory-order, Theorell-Chance mechanism, in which it is an enzyme-nitrate complex that is reduced rather than the free enzyme) [Morpeth 1985]; nitrate + reduced methyl viologen -> nitrite + oxidized methyl viologen + H2O (when reduced viologen dyes act as the electron donor, the enzyme follows a compulsory-order, Theorell-Chance mechanism, in which it is an enzyme-nitrate complex that is reduced rather than the free enzyme) [Morpeth 1985]; nitrate + ubiquinol -> nitrite + ubiquinone + H2O (if quinols are used as the electron donor the enzyme operates by a two-site, enzyme-substitution mechanism) [Morpeth 1985]; nitrate + 5-hydroxy-2-methyl-naphthalene-1,4-diol -> nitrite + 5-hydroxy-2-methyl-naphthalene-1,4-dione + H2O (i.e. reduced form of plumbagin; product: i.e. plumbagin) [Bertero 2005]; nitrate + reduced methyl viologen -> nitrite + oxidized methyl viologen + H2O [Vergnes 2006, Iobbi-Nivol 1990, Chang 1999]; nitrate + ubiquinol -> nitrite + ubiquinone + H2O [Enoch 1974, Blasco 2001, Bertero 2003]; nitrate + 2-hydroxy-3-(3-methyl-2-butenyl)-1,4-naphthoquinol -> nitrite + 2-hydroxy-3-(3-methyl-2-butenyl)-1,4-naphthoquinone + H2O [Rothery 1998, Rothery 2010]; nitrate + 5-hydroxy-2-methyl-1,4-naphthoquinol -> nitrite + 5-hydroxy-2-methyl-1,4-naphthoquinone + H2O [Rothery 1998]; nitrate + reduced benzyl viologen -> nitrite + oxidized benzyl viologen + H2O [Guigliarelli 1996, Iobbi-Nivol 1990]; nitrate + tetramethyl-p-benzoquinol -> nitrite + tetramethyl-p-benzoquinone + H2O (i.e. duroquinol) [Guigliarelli 1996, Lanciano 2007]; nitrate + 2-methyl-1,4-naphthoquinol -> nitrite + 2-methyl-1,4-naphthoquinone + H2O (i.e. menadiol. Electrons from menadiol oxidation are transferred initially to heme bL) [Zhao 2003a]; nitrate + 2-methyl-1,4-naphthoquinol -> nitrite + 2-methyl-1,4-naphthoquinone + H2O (i.e. menadiol) [Zhao 2003b, Lanciano 2007, Blasco 2001, Bertero 2003]; nitrate + 2,3-dimethoxy-5-methyl-6-decyl-1,4-benzoquinol -> nitrite + 2,3-dimethoxy-5-methyl-6-decyl-1,4-benzoquinone + H2O (i.e. decylubiquinol) [Lanciano 2007]
Substrates and products in Escherichia coli: nitrate + 2-methyl-1,4-naphthoquinol -> nitrite + 2-methyl-1,4-naphthoquinone + H2O (i.e menadiol) [Lanciano 2007]; nitrate + 5-hydroxy-1,4-naphthoquinol -> nitrite + 5-hydroxy-1,4-naphthoquinone + H2O (i.e. juglone) [Lanciano 2007]; nitrate + 5-hydroxy-1,4-naphthoquinol -> nitrite + 5-hydroxy-1,4-naphthoquinone + H2O (i.e. reduced form of juglone) [Lanciano 2007]; nitrate + 5-hydroxy-2-methyl-naphthalene-1,4-diol -> nitrite + 5-hydroxy-2-methyl-naphthalene-1,4-dione + H2O (i.e plumbagin) [Lanciano 2007]; nitrate + 5-hydroxy-2-methyl-naphthalene-1,4-diol -> nitrite + 5-hydroxy-2-methyl-naphthalene-1,4-dione + H2O (i.e. reduced form of plumbagin) [Lanciano 2007]; nitrate + quinol -> nitrite + quinone (NarGHI strongly stabilizes a semiquinone radical located within the dihemic anchor subunit NarI. The semiquinone is located within the quinol oxidation site QD) [Lanciano 2007]; bromate and chlorate are substrates of the enzyme [Iobbi-Nivol 1990]; nitrate + reduced benzyl viologen -> nitrite + benzyl viologen [Guigliarelli 1992, Rothery 2010]; nitrate + 2-methyl-1,4-naphthoquinol -> nitrite + 2-methyl-1,4-naphthoquinone + H2O (i.e. menadiol. As the reduction of nitrate to nitrite requires two electrons, there must necessarily be two successive bindings of quinone, with transfer of one electron to the hemes, then to the [Fe-S] cluster, to be finally accumulated at the level of the molybdenum cofactor to be able to undertake the catalytic reaction. There are two distinct reactions, depending on whether the hemes were previously reduced by menadiol or by duroquinol. A two-pathway electron transfer model for nitrate reductase A is proposed) [Giordani 2004]; nitrate + tetramethyl-p-benzoquinol -> nitrite + tetramethyl-p-benzoquinone + H2O (i.e. duroquinol. As the reduction of nitrate to nitrite requires two electrons, there must necessarily be two successive bindings of quinone, with transfer of one electron to the hemes, then to the [Fe-S] cluster, to be finally accumulated at the level of the molybdenum cofactor to be able to undertake the catalytic reaction. There are two distinct reactions, depending on whether the hemes were previously reduced by menadiol or by duroquinol. A two-pathway electron transfer model for nitrate reductase A is proposed) [Giordani 2004]; nitrate + quinol -> nitrite + quinone + H2O [Blasco 1989]; structure-function relationships of quinone reactivity [Rendon 2015]; nitrite + demethylmenaquinone + H2O -> nitrate + demethylmenaquinol (endogeneous demethylmenasemiquinone (DMSK) intermediates are stabilized in the enzyme. DMSK is formed at the NarGHI QD quinol oxidation site) [Rendon 2015]
Substrates and products in Escherichia coli: nitrite + menadione + H2O -> nitrate + menadiol [Rendon 2015]; nitrite + menaquinone + H2O -> nitrate + menaquinol [Rendon 2015]; nitrite + naphthoquinone + H2O -> nitrate + naphthoquinol [Rendon 2015]
Cofactors in Escherichia coli: cytochrome b (partial proteolysis of the cytochrome b containing holoenzyme by trypsin results in loss of cytochrome b and in cleavage of one of the subunits of the enzyme. The cytochrome-free derivative exhibits a viologen dye dependent activity that is indistinguishable from that of the holoenzyme, but it is incapable of catalyzing the quinol-dependent reaction) [Morpeth 1985]; molecular characterization of a quinol binding and oxidation site (Q-site) in NarGHI [Bertero 2005]; cytochrome bH (both heme bL and heme bH are crucial components in the electron-transfer pathway from the subunit NarI through subunit NarH to the catalytic subunit NarG. Without heme bL electrons cannot be transferred from menaquinol to heme bH. On the other hand, in the absence of heme bH, electrons cannot be transferred from the reduced heme bL to the catalytic dimer NarGH. A complex of menadione radical anion associated with the enzyme, is formed during the process of heme reduction by menadiol) [Zhao 2003a]; cytochrome bL (both heme bL and heme bH are crucial components in the electron-transfer pathway from the subunit NarI through subunit NarH to the catalytic subunit NarG. Without heme bL electrons cannot be transferred from menaquinol to heme bH. On the other hand, in the absence of heme bH, electrons cannot be transferred from the reduced heme bL to the catalytic dimer NarGH. A complex of menadione radical anion associated with the enzyme, is formed during the process of heme reduction by menadiol) [Zhao 2003a]; heme (the reduction of NarGHI hemes by menaquinol, the reduction exhibits four phases, a transient species associated with the enzyme is kinetically correlated to the second reduction of the hemes) [Zhao 2003b]; menaquinone (there are more than one menaquinol binding sites in NarGHI) [Zhao 2003b]; cytochrome (NarI is strongly associated with heme bD, Lys86 is required for its stabilization) [Lanciano 2007]; cytochrome bD (NarI is strongly associated with heme bD, Lys86 is required for its stabilization) [Lanciano 2007]; the semiquinone is located within the quinol oxidation site QD [Lanciano 2007]; bis(molybdopterin guanine dinucleotide)molybdenum cofactor (evidence for the presence of interactions between the molybdenum cofactor (Moco) biosynthetic machinery and aponitrate reductase A. The final stages of molybdenum cofactor biosynthesis occurs on a complex made up by MogA, MoeA, MobA, and MobB, which is also in charge with the delivery of the mature cofactor onto the aponitrate reductase A in a NarJ-assisted process) [Vergnes 2004]
Cofactors in Escherichia coli: bis(molybdopterin guanine dinucleotide)molybdenum cofactor (the molybdo-bis(molybdopterin guanine dinucleotide)-binding subunit NarG is organized in four domains around the molybdo-bis(molybdopterin guanine dinucleotide) cofactor) [Blasco 2001]; heme b (the anchor subunit NarI contains two b-type hemes. Electron transfer out of NarI is mediated by two hemes, one of relatively low midpoint potential Em (heme bL), and one of relatively high Em (heme bH)) [Blasco 2001]; bis(molybdopterin guanine dinucleotide)molybdenum cofactor (molybdoenzyme) [Iobbi-Nivol 1990]; cytochrome (although the spectral studies of nitrate reductase Z reveals the presence of a b-type cytochrome subunit (1.5 mol/molecule of 230000 Da), none can be detected in the SDS-PAGE) [Iobbi-Nivol 1990]; bis(molybdopterin guanine dinucleotide)molybdenum cofactor [Guigliarelli 1992]; cytochrome (the spectrophotometric studies indicate that reduction of the cytochrome hemes varies according to the analogue of quinone used, and in no cases is it complete) [Giordani 2004]; heme (the spectrophotometric studies indicate that reduction of the cytochrome hemes varies according to the analogue of quinone used, and in no cases is it complete) [Giordani 2004]; bis(molybdopterin guanine dinucleotide)molybdenum cofactor (structural evidence for the role of an open bicyclic form of the molybdo-bis(molybdopterin guanine dinucleotide) cofactor in the catalytic mechanism) [Bertero 2003]; bis(molybdopterin guanine dinucleotide)molybdenum cofactor (the enzyme uses a molybdo-bis(molybdopterin guanine dinucleotide) cofactor for catalytic mechanism) [Bertero 2003]; heme (the transmembrane subunit NarI coordinates two low-spin hemes, heme bP and heme bD, which mediate electron transfer from the Q-site to the [Fe-S] clusters in NarH) [Bertero 2003]; the transmembrane subunit NarI provides the quinol binding and oxidation site (Q-site) [Bertero 2003]; 4Fe-4S-center [Rothery 2010]; heme [Rothery 2010, Rendon 2015]; molybdo-bis(pyranopterin guanine dinucleotide) [Rothery 2010]; heme (the membrane subunit (NarI) of Escherichia coli nitrate reductase A (NarGHI) contains two b-type hemes, both of which are the highly anisotropic low-spin type. Heme bD is distal to NarGH and constitutes part of the quinone binding and oxidation site (Q-site) through the axially coordinating His66 residue and one of the heme bD propionate groups. Bound quinone participates in hydrogen bonds with both the imidazole of His66 and the heme propionate) [Fedor 2014]
Cofactors in Escherichia coli: molybdo-bis(pyranopterin guanine dinucleotide) (Mo-bisPGD cofactor, bound to subunit NarG. NarI anchors the NarGH subunits to the inside of the cytoplasmic membrane and contains two hemes b that are proximal (bP) and distal (bD) to the NarGH subunits, respectively) [Fedor 2014]; quinone (heme bD is distal to NarGH and constitutes part of the quinone binding and oxidation site (Q-site) through the axially coordinating His66 residue and one of the heme bD propionate groups. Bound quinone participates in hydrogen bonds with both the imidazole of His66 and the heme propionate) [Fedor 2014]; [4Fe-4S]-center (a single tetranuclear iron-sulfur [4Fe-4S] cluster, known as FS0, is bound to subunit NarG. NarH contains three [4Fe-4S] clusters (FS1-FS3) and one trinuclear iron-sulfur cluster ([3Fe-4S], FS4)) [Fedor 2014]; 1,4-Naphthoquinone [Rendon 2015]; 2-methylnaphthalene-1,4-dione [Rendon 2015]; demethylmenaquinone (DMKH2, endogeneous demethylmenasemiquinone (DMSK) intermediates are stabilized in the enzyme) [Rendon 2015]; vitamin K2 [Rendon 2015]; flavin (a flavoprotein) [Vazquez-Torres 2016]; molybdenum bis-molybdopterin guanine dinucleotide (the enzyme binds one molybdenum-bis(molybdopterin guanine dinucleotide), i.e. Mo-bis-MGD, cofactor per subunit) [Vazquez-Torres 2016]; NAD+ [Vazquez-Torres 2016]; NADH [Vazquez-Torres 2016]; ubiquinone [Vazquez-Torres 2016]; [4Fe-4S] cluster (the enzyme binds one [4Fe-4S] cluster per subunit) [Vazquez-Torres 2016]
Metals and ions in Escherichia coli: Fe (the catalytic subunit of Escherichia coli nitrate reductase A contains a [4Fe-4S] cluster with a high-spin ground state) [Rothery 2004]; Mo (the enzyme contains a molybdenum cofactor. The enzyme-specific chaperone NarJ coordinates assembly and molybdenum cofactor acquisition of the heterotrimeric enzyme during the biogenesis process) [Vergnes 2006]; Fe (complete coordination of the four Fe-S centers of the beta-subunit from Escherichia coli nitrate reductase) [Guigliarelli 1996]; Fe (coordination model for the four [Fe-S] centres of the electron-transfer subunit NarH, coordination scheme of the [Fe-S] clusters, functional role of [Fe-S] centres) [Blasco 2001]; Fe (the 230000 Da complex contains 13 atoms iron and 12 atoms labile sulfur/molecules) [Iobbi-Nivol 1990]; Fe (the four iron-sulfur centers of nitrate reductase A belong to two classes with markedly different redox potentials. The high-potential group comprises a [3Fe-4S] and a [4Fe-4S] cluster whose midpoint potentials are +60 mV and +80 mV, respectively. Although these centers are magnetically isolated, they are coupled by a significant anticooperative redox interaction of about 50 mV. The [4Fe-4S]1+ center occurs in two different conformations as shown by its composite EPR spectrum. The low-potential group contains two [4Fe-4S] clusters with more typical redox potentials (-200 mV and -400 mV). In the fully reduced state, the three [4Fe-4S]1+ centers are magnetically coupled. The iron-sulfur centers nitrate reductase Z and nitrate reductase A, exhibit essentially the same characteristics, except that the midpoint potentials of the high-potential centers of nitrate reductase Z appear negatively shifted by about 100 mV. A correspondence between the high-potential iron-sulfur clusters of the two enzymes can be proposed) [Guigliarelli 1992]; Fe (cysteine arrangements typical of iron-sulfur centers are found in the NarH polypeptide. This suggests that the latter is an electron transfer unit of the nitrate reductase complex) [Blasco 1989]; Fe (domain I of subunit NarG holds the [4Fe-4S] cluster FS0. The coordination scheme of FS0 is: His50, Cys54, Cys58, Cys93. NarH contains three [4Fe-4S] clusters, FS1, FS2, FS3 and one [3Fe-4S] cluster, FS4) [Bertero 2003]; Fe (domain I of the catalytic subunit NadG holds the [4Fe-4S] cluster FS0) [Bertero 2003]; Mo (the enzyme uses a molybdo-bis(molybdopterin guanine dinucleotide) cofactor for catalytic mechanism) [Bertero 2003]
Metals and ions in Escherichia coli: Fe2+ (the enzyme binds one [4Fe-4S] cluster per subunit) [Vazquez-Torres 2016]; Molybdenum (the enzyme contains one molybdenum-bis(molybdopterin guanine dinucleotide) cofactor per subunit) [Vazquez-Torres 2016]
Inhibitors (-) in Escherichia coli: 2-n-heptyl-4-hydroxyquinoline N-oxide (the quinol-dependent, but not the viologen dye dependent, activity is inhibited reversibly by treatment with 2-n-heptyl-4-hydroxyquinoline N-oxide) [Morpeth 1985]; diethyl dicarbonate (the quinol-dependent, but not the viologen dye dependent, activity is inhibited irreversibly by exposure to diethyl pyrocarbonate) [Morpeth 1985]; 2-n-heptyl-4-hydroxyquinoline N-oxide [Bertero 2005, Rothery 1998]; Pentachlorophenol (mixed inhibition) [Bertero 2005]; 2-n-heptyl-4-hydroxyquinoline N-oxide (has significant effects on the reduction kinetics of NarGHIH56R and NarGHIH205Y) [Zhao 2003a]; Stigmatellin (has significant effects on the reduction kinetics of NarGHIH56R and NarGHIH205Y) [Zhao 2003a]; 2-n-heptyl-4-hydroxyquinoline N-oxide (quinol-binding-site inhibitor, elicits a much stronger inhibitory effect than stigmatellin on the reoxidation of the hemes) [Zhao 2003b]; Stigmatellin (quinol-binding-site inhibitor) [Zhao 2003b]; azide (5 mM, 95-98% inhibition) [Iobbi-Nivol 1990]; cyanide (1 mM, 95-98% inhibition) [Iobbi-Nivol 1990]; p-chloromercuribenzoate (0.5 mM) or 2-heptyl-4-hydroxyquinolin N-oxide (1 mM) are almost without effect on the purified enzyme tested with reduced viologen as electron donor [Iobbi-Nivol 1990]
Ki in Escherichia coli: 0.057 mM for Pentachlorophenol (pH 7.0, competitive inhibition constant) [Bertero 2005]; 0.49 mM for Pentachlorophenol (pH 7.0, uncompetitive inhibition constant) [Bertero 2005]
IC50 in Escherichia coli: 0.0004 mM for Pentachlorophenol (pH 7.0) [Bertero 2005]; 0.0015 mM for 2-n-heptyl-4-hydroxyquinoline N-oxide (pH 7.0) [Bertero 2005]; 0.00008 mM for 2-n-heptyl-4-hydroxyquinoline N-oxide (pH 7, substrate: 2-hydroxy-3-(3-methyl-2-butenyl)-1,4-naphthoquinol) [Rothery 1998]
KM in Escherichia coli: 0.147 mM for 5-hydroxy-2-methyl-naphthalene-1,4-diol (pH 7.0) [Bertero 2005]; 0.057 mM for 2-hydroxy-3-(3-methyl-2-butenyl)-1,4-naphthoquinol (pH 7) [Rothery 1998]; 0.282 mM for 5-hydroxy-2-methyl-1,4-naphthoquinol (pH 7) [Rothery 1998]; 0.5 mM for nitrate [Iobbi-Nivol 1990]
kcat in Escherichia coli: 10 s-1 for nitrate (mutant enzyme K86A) [Bertero 2005]; 68 s-1 for nitrate (wild-type enzyme) [Bertero 2005]; 68 s-1 for 2-hydroxy-3-(3-methyl-2-butenyl)-1,4-naphthoquinol (pH 7) [Rothery 1998]; 120 s-1 for 5-hydroxy-2-methyl-1,4-naphthoquinol (pH 7) [Rothery 1998]
Function in Escherichia coli: physiological function (mutants deficient in all three nitrate reductases narGHI, narXYZ, napFDAGHCB are capable of sustaining 48% of protoporphyrinogen IX oxidases activity and 65% of wild-type activity, respectively) [Moebius 2010]; malfunction (quinone site variants Lys86 and Gly65, Q-site inhibitor HOQNO, and their effects on heme bD, overview) [Fedor 2014]; NarGHI comprises a catalytic subunit (NarG, 140 kDa), an electron-transfer subunit (NarH, 58 kDa), and a membrane anchor subunit (NarI, 26 kDa). NarG contains a Mo-bisPGD cofactor that is the site of nitrate reduction as well as a single tetranuclear iron-sulfur ([4Fe-4S]) cluster known as FS0. NarH contains three [4Fe-4S] clusters (FS1-FS3) and one trinuclear iron-sulfur cluster ([3Fe-4S], FS4). NarI anchors the NarGH subunits to the inside of the cytoplasmic membrane and contains two hemes b that are proximal (bP) and distal (bD) to the NarGH subunits, respectively [Fedor 2014]; structure-function relationships of quinone reactivity. The NarGHI catalytic activity measured with the demethylmenaquinol (DMKH2) analogue 1,4-naphthoquinol is comparable to that measured using the corresponding methylated methylmenaquinol (MKH2) analogue menadiol, kinetics, overview [Rendon 2015]; metabolism (nitrate enters the periplasm through porins where it is reduced to nitrite by the periplasmic nitrate reductase (Nap) or it is further transported into the bacterial cytosol by NarK and serves as an electron acceptor for nitrate reductase A (NarG). Periplasmic nitrite is further converted to NH3 by the periplasmic nitrite reductase (Nrf). Electrons required for these reactions can be transferred to the quinone (Q) pool by NADH:ubiquinone oxidoreductase (Nuo) in a reaction coupled to energy-conserving proton translocation) [Vazquez-Torres 2016]; metabolism (demethylmenasemiquinone and menasemiquinone bind in a similar and strongly asymmetric manner through a short H-bond, caused by slightly inequivalent contributions from two beta-methylene protons of the isoprenoid side chain. Their large isotropic hyperfine coupling constants are consistent with both a specific highly asymmetric binding mode of (demethyl)menasemiquinone and a near in-plane orientation of its isoprenyl chain at Cbeta relative to the aromatic ring, which differs by about 90° to that predicted for free or NarGHI-bound menaquinol) [Seif Eddine 2020]
Expression in Escherichia coli: up-regulated (nitrate reductase A is synthesized optimally at NO3- concentrations of 10 mM or above) [Vazquez-Torres 2016]
Localisation in Escherichia coli: membrane [Morpeth 1985, Lanciano 2007, Berks 1995, Blasco 2001, Iobbi-Nivol 1990, Guigliarelli 1992, Rothery 2010, Rendon 2015]; membrane (the enzyme-specific chaperone NarJ controls the quality of the enzyme addressed to the membrane via binding to the N-terminal tail of the iron-sulfur containing subunit NarG) [Vergnes 2006]; membrane (nitrate reductase A (encoded by narGHJI operon) and nitrate reductase Z (encoded by narZYWv operon) are membrane-bound) [Bonnefoy 1994]; cytoplasm (NarG and NarH are cytoplasmic subunits) [Bertero 2003]; cytoplasmic membrane (the transmembrane subunit NarI anchors narGH to the cytoplasmic side of the membrane) [Bertero 2003]; membrane (the membrane-intrinsic subunit NarI anchors NarGH to the membrane through a predominantly hydrophobic interface with both subunits) [Bertero 2003]; membrane (the NarI subunit anchors the NarGH subunits to the inside of the cytoplasmic membrane) [Fedor 2014]; cytosol [Vazquez-Torres 2016]

References:
[Morpeth 1985] Morpeth, F.F.; Boxer, D.H. Kinetic analysis of respiratory nitrate reductase from Escherichia coli K12 (1985), Biochemistry, 24, 40-46.
[Rothery 2004] Rothery, R.A.; Bertero, M.G.; Cammack, R.; Palak, M.; Blasco, F.; Strynadka, N.C.; Weiner, J.H. The catalytic subunit of Escherichia coli nitrate reductase A contains a novel [4Fe-4S] cluster with a high-spin ground state (2004), Biochemistry, 43, 5324-5333.
[Bertero 2005] Bertero, M.G.; Rothery, R.A.; Boroumand, N.; Palak, M.; Blasco, F.; Ginet, N.; Weiner, J.H.; Strynadka, N.C. Structural and biochemical characterization of a quinol binding site of Escherichia coli nitrate reductase A (2005), J. Biol. Chem., 280, 14836-14843.
[Vergnes 2006] Vergnes, A.; Pommier, J.; Toci, R.; Blasco, F.; Giordano, G.; Magalon, A. NarJ chaperone binds on two distinct sites of the aponitrate reductase of Escherichia coli to coordinate molybdenum cofactor insertion and assembly (2006), J. Biol. Chem., 281, 2170-2176.
[Bonnefoy 1994] Bonnefoy, V.; Demoss, J.A. Nitrate reductases in Escherichia coli (1994), Antonie van Leeuwenhoek, 66, 47-56.
[Enoch 1974] Enoch, H.G.; Lester, R.L. Role of a novel cytochrome b-containing nitrate reductase and quinone in invitro reconstruction of formate-nitrate reductase activity of E. coli (1974), Biochem. Biophys. Res. Commun., 61, 1234-1241.
[Rothery 1998] Rothery, R.A.; Chatterjee, I.; Kiema, G.; McDermott, M.T.; Weiner, J.H. Hydroxylated naphthoquinones as substrates for Escherichia coli anaerobic reductases (1998), Biochem. J., 332, 35-41.
[Guigliarelli 1996] Guigliarelli, B.; Magalon, A.; Asso, M.; Bertrand, P.; Frixon, C.; Giordano, G.; Blasco, F. Complete coordination of the four Fe-S centers of the beta subunit from Escherichia coli nitrate reductase. Physiological, biochemical, and EPR characterization of site-directed mutants lacking the highest or lowest potential [4Fe-4S] clusters (1996), Biochemistry, 35, 4828-4836.
[Zhao 2003a] Zhao, Z.; Rothery, R.A.; Weiner, J.H. Effects of site-directed mutations on heme reduction in Escherichia coli nitrate reductase A by menaquinol: a stopped-flow study (2003), Biochemistry, 42, 14225-14233.
[Zhao 2003b] Zhao, Z.; Rothery, R.A.; Weiner, J.H. Transient kinetic studies of heme reduction in Escherichia coli nitrate reductase A (NarGHI) by menaquinol (2003), Biochemistry, 42, 5403-5413.
[Lanciano 2007] Lanciano, P.; Magalon, A.; Bertrand, P.; Guigliarelli, B.; Grimaldi, S. High-stability semiquinone intermediate in nitrate reductase A (NarGHI) from Escherichia coli is located in a quinol oxidation site close to heme bD (2007), Biochemistry, 46, 5323-5329.
[Berks 1995] Berks, B.C.; Ferguson, S.J.; Moir, J.W.; Richardson, D.J. Enzymes and associated electron transport systems that catalyse the respiratory reduction of nitrogen oxides and oxyanions. (1995), Biochim. Biophys. Acta, 1232, 97-173.
[Vergnes 2004] Vergnes, A.; Gouffi-Belhabich, K.; Blasco, F.; Giordano, G.; Magalon, A.J. Involvement of the molybdenum cofactor biosynthetic machinery in the maturation of the Escherichia coli nitrate reductase A (2004), Biol. Chem., 279, 41398-41403.
[Blasco 2001] Blasco, F.; Guigliarelli, B.; Magalon, A.; Asso, M.; Giordano, G.; Rothery, RA. The coordination and function of the redox centres of the membrane-bound nitrate reductases (2001), Cell. Mol. Life Sci., 58, 179-193.
[Iobbi-Nivol 1990] Iobbi-Nivol, C.; Santini, C.L.; Blasco, F.; Giordano, G. Purification and further characterization of the second nitrate reductase of Escherichia coli K12 (1990), Eur. J. Biochem., 188, 679-687.
[Guigliarelli 1992] Guigliarelli, B.; Asso, M.; More, C.; Augier, V.; Blasco, F.; Pommier, J.; Giordano, G.; Bertrand, P. EPR and redox characterization of iron-sulfur centers in nitrate reductases A and Z from Escherichia coli. Evidence for a high-potential and a low-potential class and their relevance in the electron-transfer mechanism (1992), Eur. J. Biochem., 207, 61-68.
[Giordani 2004] Giordani, R.; Buc, J. Evidence for two different electron transfer pathways in the same enzyme, nitrate reductase A from Escherichia coli (2004), Eur. J. Biochem., 271, 2400-2407.
[Blasco 1989] Blasco, F.; Iobbi, C.; Giordano, G.; Chippaux, M.; Bonnefoy, V. Nitrate reductase of Escherichia coli: completion of the nucleotide sequence of the nar operon and reassessment of the role of the alpha and beta subunits in iron binding and electron transfer (1989), Mol. Gen. Genet., 218, 249-256.
[Chang 1999] Chang, L.; Wie, L.I.; Audia, J.P.; Morton, R.A.; Schellhorn, H.E. Expression of the Escherichia coli NRZ nitrate reductase is highly growth phase dependent and is controlled by RpoS, the alternative vegetative sigma factor (1999), Mol. Microbiol., 34, 756-766.
[Bertero 2003] Bertero, M.G.; Rothery, R.A.; Palak, M.; Hou, C.; Lim, D.; Blasco, F.; Weiner, J.H.; Strynadka, N.C. Insights into the respiratory electron transfer pathway from the structure of nitrate reductase A (2003), Nat. Struct. Biol., 10, 681-687.
[Rothery 2010] Rothery, R.A.; Bertero, M.G.; Spreter, T.; Bouromand, N.; Strynadka, N.C.; Weiner, J.H. Protein crystallography reveals a role for the FS0 cluster of Escherichia coli nitrate reductase A (NarGHI) in enzyme maturation (2010), J. Biol. Chem., 285, 8801-8807.
[Moebius 2010] Moebius, K.; Arias-Cartin, R.; Breckau, D.; Haennig, A.L.; Riedmann, K.; Biedendieck, R.; Schroeder, S.; Becher, D.; Magalon, A.; Moser, J.; Jahn, M.; Jahn, D. Heme biosynthesis is coupled to electron transport chains for energy generation (2010), Proc. Natl. Acad. Sci. USA, 107, 10436-10441.
[Fedor 2014] Fedor, J.; Rothery, R.; Weiner, J. A new paradigm for electron transfer through Escherichia coli nitrate reductase A (2014), Biochemistry, 53, 4549-4556 .
[Rendon 2015] Rendon, J.; Pilet, E.; Fahs, Z.; Seduk, F.; Sylvi, L.; Hajj Chehade, M.; Pierrel, F.; Guigliarelli, B.; Magalon, A.; Grimaldi, S. Demethylmenaquinol is a substrate of Escherichia coli nitrate reductase A (NarGHI) and forms a stable semiquinone intermediate at the NarGHI quinol oxidation site (2015), Biochim. Biophys. Acta, 1847, 739-747 .
[Vazquez-Torres 2016] Vazquez-Torres, A.; Baeumler, A.J. Nitrate, nitrite and nitric oxide reductases from the last universal common ancestor to modern bacterial pathogens (2016), Curr. Opin. Microbiol., 29, 1-8 .
[Seif Eddine 2020] Seif Eddine, M.; Biaso, F.; Rendon, J.; Pilet, E.; Guigliarelli, B.; Magalon, A.; Grimaldi, S. 1,2H hyperfine spectroscopy and DFT modeling unveil the demethylmenasemiquinone binding mode to E. coli nitrate reductase A (NarGHI) (2020), Biochim. Biophys. Acta Bioenerg., 1861, 148203 .